N-glycolylneuraminic acid
Danio rerio, Comparative Toxicogenomics Database, MeSH C032592

Effects on cell and tissue processes:
- [Cadmium affects metabolic process] which results in increased abundance of N-glycolylneuraminic acid, in Intestines (PMID 39288879)
- [[Cadmium co-treated with [Polypropylenes results in increased abundance of Microplastics]] affects metabolic process] which results in increased abundance of N-glycolylneuraminic acid, in Intestines (PMID 39288879)
